Possible Homo sapiens genes, matched automatically to the figure's text: C1S, C3, C4A, C4B, C2, C6, C7

Caption: The complement cascade pathways. Initiation of the classical pathway is triggered by binding of C1q to antibody chains thus activating C1s and C1r. Cleavage of activated C2 and C4 molecules into C2a, C2b and C4a, C4b by the activated C1 complex leads to C3 convertase formation after binding of C2b to C4b (C4b2b). Recognition of microbial carbohydrates by ficolins, mannan binding lectin (MBL), or collectins leads to lectin pathway activation. These molecules bind to mannan binding lectin serine peptidases (MASPs) forming a complex. The activated MASPs cleave C2 and C4 into active C2a, C2b and C4a, C4b fragments the C3 convertase (C4b2b) is formed. Alternative pathway activation involves spontaneous C3 activation by C3 hydrolysis. Factor B and Factor D enable the formation of a fluid phase C3 convertase through binding of the hydrolyzed C3 to an active Bb fragment (C3(H2O)Bb). C3(H2O)Bb cleaves C3 into active C3a and C3b fragments. Binding of active C3b to Bb results in the formation of the alternative pathway C3 convertase (C3bBb). The three pathways join at the C3 step and the activation of the cascade to continue to the C5 step which involves to the formation of the C5 convertase by binding of active C3b to the existing C3 convertases resulting in the formation of active C5 convertases (C4b2bC3b, C3bBbC3b). Circulating C5 is cleaved into active C5a and C5b by the C5 convertases leading to C5b binding to the cell membrane and assembly with C6, C7 and C8 molecules. This further enables polymerization of C9 molecules and formation of C5b-9, also known as membrane attack complex (MAC). Generation of sufficient C5b-9 molecules on the cell membrane leads to cell lysis. The release of C3a and C5a anaphylatoxins and binding to their cellular receptors initiates cellular activation and chemotaxis promoting a strong inflammatory state. Created using BioRender
Paper: The Complement System in the Setting of Critical Illness—A Narrative Review. Kleio Ampelakiotou, et al. Biomolecules. 2026 Apr;16(4). PMC13113675, F1
Pathway figure: Complement cascade pathways
